Regulated operon: sinIR
Species: Bacillus subtilis 168
Database: DBTBS 4.1

Genes; Synonyms; Direction; Genome position; function, COG ID and conserved groups, where given
sinI; +; 2552446..2552619
sinR; flaD; +; 2552653..2552988; COG1396K; sinR-BAC
Operon evidence: S1 mapping of the 3' end
Reference: Gaur NK, et al. (1988)
Comments: Termination sites are the first and last T in the T-stretch TCTTTTGT of the first terminator, and the first T in the T-stretch TCTCTTTTTTT of the second terminator. Internal promoter in front of sinR.
Binding factor
Regulation; Location; Absolute position; Binding seq.(cis-element); Experimental evidence
AbrB; Negative; +24:+46; 2552347..2552369; TTTAATGGCAAATGACTTCCAGA
Strauch MA (1995): GS Shafikhani SH, et al. (2002): PE FT Shafikhani SH & Leighton T (2004): DB RG
Hpr; Negative; -86:-57; 2552238..2552267; ATCTGCAAAATAATATTTCAAGCTAACTTT
Kallio PT, et al. (1991): FT Shafikhani SH, et al. (2002): FT RG
Hpr; Negative; -12:+14; 2552312..2552337; TATAATAAAGGTATATTGGAAAAAAA
Kallio PT, et al. (1991): FT Shafikhani SH, et al. (2002): FT RG
SigA; Promoter; -53:+7; 2552271..2552330; ACCATTCGACATCATTCTCGTTTTTTTTGAGAAAATACGATTATAATAAAGGTATATTGG
Gaur NK, et al. (1988): PE HM Shafikhani SH, et al. (2002): PE
SigA; Promoter; -41:+5; 2552352..2552397; TGGCAAATGACTTCCAGAGACTAATGAAGCATACAATAAGTCATGG
Gaur NK, et al. (1988): PE HM
Spo0A; Positive; -50:-26; 2552271..2552298; ACCATTCGACATCATTCTCGTTTTTTTT
Shafikhani SH, et al. (2002): PE FT
SigA; Promoter; -49:+11; 2552589..2552648; AGCCAGAAGTCATACCGTAAATCCTTTCTGAATGTGCTATAATATCACAAGGAAGGTGAT
Gaur NK, et al. (1988): PE HM Shafikhani SH, et al. (2002): PE
Terminator sequence; Absolute position; Position from stop codon; Free energy [kcal/mol]
Downstream of
AAAAAGAGGAGTAGTGCCTGAGCAGAGGCACTAACTCCTCTTTTGTCAATAACCA >>>>>>>>>>>>>> <<<<<<<<<<<<<<<
sinR
CCATCGAGACGGCCCAGTATATGAATACTGGGCCGTCTCTTTTTTTTGCTGTTA >>>>>>>>>>>>>>> <<<<<<<<<<<<<<<
sinR
